RXRA (retinoid X receptor, alpha)
Signalling relations curated in SPIKE. Organism: Homo sapiens.

Member of: VitD3-VDR-RXRA (complex); RAR-RXR (complex); PPARG-RXRA (complex); RXR (family); RXR-PXR (complex)
Upstream: RNF8 activates (+) RXRA by physical interaction [Takano 2004, PMID 14981089]
Interacts with: MED24 (IP) [PMID 16189514]; NR0B2 (IP) [PMID 16189514]; ZBTB16 (IP) [PMID 16189514]; FUS (IP) [PMID 16713569]; ALG1 [PMID 12039952]; ITGB3BP (IP) [PMID 16189514]; POU2F1 (IP) [PMID 16189514]; ZNF423 [PMID 19345331]; BCL3 (IP) [PMID 16713569]; PRKD2 (Y2H) [PMID 15231748]; TADA3 (IP) [PMID 16189514]; RARA (IP) [PMID 1310351, 10698945, 16713569, 19345331]; GADD45G (IP) [PMID 16713569]; NR4A2 (IP) [PMID 16189514]; NR2F2 [PMID 7479078]; CLOCK [PMID 11439184]; NCOA3 (IP) [PMID 16713569]; PRMT2 (Y2H) [PMID 17145710]; GADD45A (IP) [PMID 16189514]; NRIP1 (IP) [PMID 16189514]; TRIP10 (IP) [PMID 16713569]; TRIP4 (IP) [PMID 16189514]; MYOD1 (IP) [PMID 16713569]; EDF1 (IP) [PMID 16189514]; SMAD2 (Y2H) [PMID 15231748]
Interacts with: NRBF2 (IP) [PMID 16189514]; TBP (IP) [PMID 16713569]; CNOT1 (Y2H) [PMID 16778766]; RARG [PMID 1310351]; THRA (IP) [PMID 16189514]; PPARG (IP) [PMID 10882139, 16713569]; RNF8 (IP) [PMID 14981089, 16189514]; SP1 (IP) [PMID 16713569]; TMPRSS3 (IP) [PMID 16169070]; BMAL1 [PMID 11439184]; UBQLN4 (IP) [PMID 16169070, 16713569]; NCOA1 [PMID 17673910]; PPARA (IP) [PMID 16189514]; BRD8 (IP) [PMID 16189514]; NCOA4 (IP) [PMID 16713569]; NR1H2 (IP) [PMID 16189514]; COPS2 (IP) [PMID 16189514]; RARB [PMID 1310351]; NPAS2 [PMID 11439184]; NCOA6 (Y2H) [PMID 10866662, 17145710]; NR1I2 (IP) [PMID 16189514]; CTSL (IP) [PMID 16189514]; HNF4A [PMID 10744771, 11027556]; NFKBIB (IP) [PMID 16189514]; MED25 (IP) [PMID 17641689]
Interacts with: PNRC2 (IP) [PMID 11574675, 16189514]